orai calcium
Organism: Homo sapiens
Source: HGNC, functional category of intercellular communication
Parent category: ion channel

Members (3):
ORAI1, ORAI2, ORAI3